STAT5A: pathway-derived functional interactions
Reactome functional interaction network. Organism: Homo sapiens.

- STAT5A acts on [activation, catalysis, inhibition, same complex, shared input] JAK1, JAK2, LYN, TYK2.
- STAT5A acts on [activation] FOS.
- STAT5A acts on [catalysis, inhibition, same complex, shared input] CSF3, CSF3R, HCK, SYK.
- STAT5A acts on [catalysis] AKT1, AKT2, AKT3, PRKCE, PRKCG, PRKCI, PRKCQ, PRKD1, PRKD2, PRKD3.
- STAT5A acts on [expression control] BCL2L1, CCND1, CCND2, CCND3, CEL, COPS2, CSN2, EGFR, IGF1, MET, MUC1, OSM, PAX5, PIM1, PRF1, RNMT, TIMP3, TNF, ZNF395.
- STAT5A acts on and is acted on by [activation, expression control, same complex, shared input] IL2RA.
- STAT5A acts on and is acted on by [activation, expression control] IFNG, IL6ST.
- STAT5A acts on and is acted on by [expression control, same complex, shared input] ESR1.
- STAT5A is acted on by [activation, catalysis, same complex, shared input] JAK3.
- STAT5A is acted on by [activation, same complex, same reaction, shared input] EPO.
- STAT5A is acted on by [activation, same complex, shared input] CSF2, CSF2RA, CSF2RB, EPOR, ERBB4, GH1, GHR, IL2, IL2RG, IL3, IL3RA, IL5, IL5RA, PDGFB, PDGFRB, PLCG1, PRL, PRLR, SRC.
- STAT5A is acted on by [activation, same reaction] ANGPT2, TEK.
- STAT5A is acted on by [activation] CD40, CD40LG, CSK, CXCL12, CXCR4, EBI3, FER, HBEGF, IL10RA, IL12A, IL12B, IL12RB1, IL12RB2, IL22, IL23A, IL23R, IL27, IL27RA, IL4, IL4R, MPL, NRG1, PRKCA, PRKCB, PTPN1, PTPN2, RAC1, RACGAP1, THPO.
- STAT5A is acted on by [catalysis, same reaction] MAPK3.
- STAT5A is acted on by [catalysis] BCR, CUX1, FGFR1OP2, MAPK15, MAPK6, MAPK7, ZMYM2.
- STAT5A is acted on by [expression control] BHLHE40, CEBPB, CTCF, CTCFL, E2F1, E2F4, E2F6, EP300, ESR2, FOXA1, FOXA2, GABPA, GATA1, GATA2, HDAC2, HEY1, HNF4A, HNF4G, JUNB, JUND, MAFF, MAFK, MAX, MXI1, MYC, RAD21, REST, RXRA, SIN3A, SIX5, SP1, SPI1, SRF, TAF1, TAL1, TBP, TCF7L2, USF1, USF2, YY1.
- STAT5A is functionally linked, without direction, to [activation, inhibition, same complex, shared input] IL2RB, LCK.
- STAT5A is functionally linked, without direction, to [same complex, shared input] CSH1, ERBB2, FYN, GAB1, GAB2, GAB3, GH2, IL7, IL7R, IL9, IL9R, IRS2, KIT, KITLG, LEP, LEPR, NCOA3, PDGFA, PDGFRA, PIK3CB, RASA1, RASAL2, SHC3, SOS1, SOS2, STAP1, YES1.
- STAT5A is functionally linked, without direction, to [same complex] ETV6, FLT3, GOLGB1, GRB2, SPTBN1, STAT3.
- STAT5A is inhibited by (-) [inhibition, same complex] PTPN11.
- STAT5A is inhibited by (-) [inhibition, same reaction] SOCS1.
- STAT5A is inhibited by (-) [inhibition] SOCS3.